Reaction: CDPcholine + 1,2-Diacyl-sn-glycerol <-> CMP + Phosphatidylcholine (SABIO-RK)

Bos taurus: ethanolaminephosphotransferase (EC 2.7.8.1), SELENOI (Q17QM4). Source: Purification of ethanolaminephosphotransferase from bovine liver microsomes (PMID 9931448).
  - CDPcholine + 1,2-Diacyl-sn-glycerol => Phosphatidylcholine + CMP; tissue liver; cofactor Mn2+; rate law Michaelis-Menten; 37 °C; concentration(CDPcholine) 1.15e-05 to 0.0002 M, concentration(1,2-Diacyl-sn-glycerol) 0.006 M, Km(CDPcholine) 4.05e-05 ± 3.2e-06 M, concentration(unknown compound) 0.001 mg/ml, concentration(Mn2+) 0.01 M, Vmax 4.583e-07 mol s^-1 g^-1
  - CDPcholine + 1,2-Diacyl-sn-glycerol => CMP + Phosphatidylcholine; tissue liver; inhibited by CDPethanolamine; cofactor Mn2+; rate law Michaelis-Menten; 37 °C; concentration(CDPcholine) 1.15e-05 to 0.0002 M, concentration(unknown compound) 0.001 mg/ml, concentration(CDPethanolamine) 1e-05 M, concentration(1,2-Diacyl-sn-glycerol) 0.006 M, Km(CDPcholine) 0.000274 M, concentration(Mn2+) 0.01 M
Homo sapiens: diacylglycerol cholinephosphotransferase (EC 2.7.8.2), CEPT1 (Q9Y6K0). Source: Cloning and expression of a human choline/ethanolaminephosphotransferase: synthesis of phosphatidylcholine and phosphatidylethanolamine (PMID 10191259).
  - 1,2-Diacyl-sn-glycerol + CDPcholine => CMP + Phosphatidylcholine; cofactor Mg2+; rate law Michaelis-Menten; recombinant; pH 8, 37 °C; concentration(Mg2+) 0.02 M, concentration(CDPcholine) 0 to 0.0002 M, Km(CDPcholine) 3.7e-05 M, concentration(1,2-Diacyl-sn-glycerol) 0.001 M, Vmax 1.75e-07 mol s^-1 g^-1
  - CDPcholine + 1,2-Diacyl-sn-glycerol => CMP + Phosphatidylcholine; cofactor Mg2+; rate law Michaelis-Menten; recombinant; pH 8, 37 °C; concentration(CDPcholine) 0 to 0.0002 M, concentration(Mg2+) 0.02 M, Km(CDPcholine) 2.8e-05 M, concentration(1,2-Diacyl-sn-glycerol) 0.001 M, Vmax 1.683e-07 mol s^-1 g^-1
Homo sapiens: diacylglycerol cholinephosphotransferase (EC 2.7.8.2), CEPT1 (Q9Y6K0). Source: PC and PE synthesis: mixed micellar analysis of the cholinephosphotransferase and ethanolaminephosphotransferase activities of human choline/ethanolamine phosphotransferase 1 (CEPT1) (PMID 12216837).
  - 1,2-Diacyl-sn-glycerol + CDPcholine => CMP + Phosphatidylcholine; rate law Michaelis-Menten; recombinant; pH 8, 25 °C; concentration(unknown compound) 0.1 to 0.25 mg/ml, concentration(1,2-Diacyl-sn-glycerol) 0.1 mol, Vmax 2.383e-07 mol s^-1 g^-1, concentration(CDPcholine) 5e-06 to 5e-05 M, Km(CDPcholine) 3.6e-05 M, concentration(Phosphatidylcholine) 0.1 mol
  - 1,2-Diacyl-sn-glycerol + CDPcholine => Phosphatidylcholine + CMP; rate law Michaelis-Menten; recombinant; pH 8, 25 °C; concentration(Phosphatidylcholine) 0.1 mol, concentration(CDPcholine) 0.0004 M, concentration(unknown compound) 0.1 to 0.25 mg/ml, Km(1,2-Diacyl-sn-glycerol) 0.042 mol, Vmax 2.383e-07 mol s^-1 g^-1, concentration(1,2-Diacyl-sn-glycerol) 0.02 to 0.066 mol
  - CDPcholine + 1,2-Diacyl-sn-glycerol => Phosphatidylcholine + CMP; inhibited by Chelerythrine
  - CDPcholine + 1,2-Diacyl-sn-glycerol => Phosphatidylcholine + CMP; inhibited by R59949
Ricinus communis: diacylglycerol cholinephosphotransferase (EC 2.7.8.2). Source: Phosphatidylcholine synthesis in castor bean endosperm (PMID 16659487).
  - 1,2-Diacyl-sn-glycerol + CDPcholine => CMP + Phosphatidylcholine; tissue endosperm; cofactor Mg2+; rate law Michaelis-Menten; pH 7.5, 37 °C; Km(CDPcholine) 9.7e-06 M, concentration(Mg2+) 0.002 M, concentration(CDPcholine) 2e-06 to 5e-05 M
Saccharomyces cerevisiae: diacylglycerol cholinephosphotransferase (EC 2.7.8.2), CPT1 (P17898). Source: sn-1,2-diacylglycerol choline- and ethanolaminephosphotransferases in Saccharomyces cerevisiae. Mixed micellar analysis of the CPT1 and EPT1 gene products (PMID 1847919).
  - 1,2-Diacyl-sn-glycerol + CDPcholine => Phosphatidylcholine + CMP; cofactor Mg2+, Dioleoylphosphatidylcholine; rate law Michaelis-Menten; pH 7.5, 25 °C; concentration(Mg2+) 0.02 M, Km(CDPcholine) 0.0001 to 0.00011 M, concentration(1,2-Diacyl-sn-glycerol) 0.1 mol, concentration(CDPcholine) 0 to 0.001 M, Vmax 3.333e-09 mol s^-1 g^-1, concentration(Dioleoylphosphatidylcholine) 0.1 mol
  - 1,2-Diacyl-sn-glycerol + CDPcholine => CMP + Phosphatidylcholine; cofactor Mg2+, Dioleoylphosphatidylcholine; rate law Michaelis-Menten; pH 7.5, 25 °C; concentration(1,2-Diacyl-sn-glycerol) 0 to 0.1 mol, concentration(Dioleoylphosphatidylcholine) 0.1 mol, concentration(CDPcholine) 0.0005 M, concentration(Mg2+) 0.02 M, Km(1,2-Diacyl-sn-glycerol) 0.08 mol
  - 1,2-Diacyl-sn-glycerol + CDPcholine => CMP + Phosphatidylcholine; cofactor Dioleoylphosphatidylcholine, Mg2+; pH 7.5, 25 °C; concentration(1,2-Diacyl-sn-glycerol) 0.1 mol, concentration(CDPcholine) 0.0005 M, Km(Mg2+) 0.0007 M, concentration(Dioleoylphosphatidylcholine) 0.1 mol
  - CDPcholine + 1,2-Diacyl-sn-glycerol => CMP + Phosphatidylcholine; cofactor Dioleoylphosphatidylcholine, Mg2+; pH 7.5, 25 °C; concentration(1,2-Diacyl-sn-glycerol) 0.1 mol, Km(Dioleoylphosphatidylcholine) 0.005 mol, concentration(CDPcholine) 0.0005 M, concentration(Mg2+) 0.02 M
Saccharomyces cerevisiae: diacylglycerol cholinephosphotransferase (EC 2.7.8.2), CPT1 (P17898), EPT1 (P22140). Source: sn-1,2-diacylglycerol choline- and ethanolaminephosphotransferases in Saccharomyces cerevisiae. Mixed micellar analysis of the CPT1 and EPT1 gene products (PMID 1847919).
  - CDPcholine + 1,2-Diacyl-sn-glycerol => Phosphatidylcholine + CMP; cofactor Dioleoylphosphatidylcholine, Mg2+; rate law Michaelis-Menten; pH 7.5, 25 °C; concentration(1,2-Diacyl-sn-glycerol) 0.1 mol, Km(CDPcholine) 0.000109 M, concentration(CDPcholine) 0 to 0.001 M, concentration(Dioleoylphosphatidylcholine) 0.1 mol, concentration(Mg2+) 0.02 M, Vmax 1.3e-08 mol s^-1 g^-1
Saccharomyces cerevisiae: diacylglycerol cholinephosphotransferase (EC 2.7.8.2), EPT1 (P22140). Source: sn-1,2-diacylglycerol choline- and ethanolaminephosphotransferases in Saccharomyces cerevisiae. Mixed micellar analysis of the CPT1 and EPT1 gene products (PMID 1847919).
  - CDPcholine + 1,2-Diacyl-sn-glycerol => CMP + Phosphatidylcholine; cofactor Dioleoylphosphatidylcholine, Mg2+; rate law Michaelis-Menten; pH 7.5, 25 °C; Vmax 1.033e-08 mol s^-1 g^-1, concentration(CDPcholine) 0 to 0.001 M, concentration(1,2-Diacyl-sn-glycerol) 0.1 mol, Km(CDPcholine) 0.00012 M, concentration(Dioleoylphosphatidylcholine) 0.1 mol, concentration(Mg2+) 0.02 M
  - CDPcholine + 1,2-Diacyl-sn-glycerol => CMP + Phosphatidylcholine; cofactor Dioleoylphosphatidylcholine, Mg2+; rate law Michaelis-Menten; pH 7.5, 25 °C; concentration(Mg2+) 0.02 M, concentration(CDPcholine) 0.0005 M, Km(1,2-Diacyl-sn-glycerol) 0.029 mol, concentration(1,2-Diacyl-sn-glycerol) 0 to 0.1 mol, concentration(Dioleoylphosphatidylcholine) 0.1 mol
Secale cereale: diacylglycerol cholinephosphotransferase (EC 2.7.8.2). Source: The regulation of phosphatidylcholine biosynthesis in rye (Secale cereale) roots. Stimulation of the nucleotide pathway by low temperature (PMID 3036101).
  - 1,2-Diacyl-sn-glycerol + CDPcholine => CMP + Phosphatidylcholine; tissue root
  - 1,2-Diacyl-sn-glycerol + CDPcholine => Phosphatidylcholine + CMP; tissue root